Invasive Fungal Disease in Patients with Myeloid Malignancies: A Retrospective Cohort Study of a Diagnostic-Driven Care Pathway Withholding Mould-Active Prophylaxis
Invasive Fungal Disease in Patients with Myeloid Malignancies: A Retrospective Cohort Study of a Diagnostic-Driven Care Pathway Withholding Mould-Active Prophylaxis. Elizabeth A. De Kort, et al. J Fungi (Basel). 2022 Sep;8(9):925. PMC9504036, F1

Radboudumc diagnostic-driven care pathway with stepwise overview of diagnostic testing and results. Positive diagnostic tests according to EORTC/MSG 2020 criteria except if stated otherwise.
